CYP2U1 (Cytochrome P450 2U1, Q7Z449), Homo sapiens

Lipid metabolism enzyme curated in SwissLipids (SLP:000001048). Curated reactions: 3.

- O2 + (5Z,8Z,11Z,14Z)-eicosatetraenoate + reduced-[NADPH--hemoprotein reductase] => H2O + 20-hydroxy-(5Z,8Z,11Z,14Z)-eicosatetraenoate + H+ + oxidized-[NADPH--hemoprotein reductase] [RHEA:39756]
- O2 + (5Z,8Z,11Z,14Z)-eicosatetraenoate + reduced-[NADPH--hemoprotein reductase] => 19-hydroxy-(5Z,8Z,11Z,14Z)-eicosatetraenoate + H2O + H+ + oxidized-[NADPH--hemoprotein reductase] [RHEA:39760]
- 1 FMNH2 + 1 O2 + 1 N-[(5Z,8Z,11Z,14Z)-eicosatetraenoyl]-serotonin => 1 H2O + 1 H+ + 1 FMN + 1 2-oxo-N-[(5Z,8Z,11Z,14Z)-eicosatetraenoyl]-serotonin [RHEA:50297]